P2RY10 (purinergic receptor P2Y, G-protein coupled, 10)
Signalling relations curated in SPIKE. Organism: Homo sapiens.

- Member of: Rhodopsin-delta (family)